Pathway figure: Evolution of glutamate acetylation from a primordial N- acetyltransferase
Paper: Bioinformatic analysis of an unusual gene-enzyme relationship in the arginine biosynthetic pathway among marine gamma proteobacteria: implications concerning the formation of N-acetylated intermediates in prokaryotes. Ying Xu, et al. BMC Genomics. 2006;7:4-4. PMC1382215, Figure 7

Caption: Evolution of glutamate acetylation from a primordial N- acetyltransferase. The recruitment of a primordial N-acetyltransferase for L-glutamate acetylation in the first step of arginine biosynthesis has been made according to at least three different evolutionary ways. The events of gene duplication and gene fusion that allowed evolution toward either the two-domain N-acetylglutamate synthase (EC 2.3.1.1) or the bifunctional argH(A) fusion are schematized. This scheme does not specify whether the argH(A) fusion arose in an organism originally devoid of NAGS or in an organism having lost NAGS. The yellow domains in contemporary proteins (bottom line) are bearing the ArgA activity (EC 2.3.1.1). The contemporary proteins that have been experimentally studied are indicated between brackets.
